# Macropinocytosis
Organism: Homo sapiens
SIGNOR pathway: SIGNOR-M

Macropinocytosis is a non-selective form of endocytosis where cells internalize large volumes of extracellular fluid, nutrients, and other macromolecules, primarily through membrane ruffling. This pathway plays an important role in various cellular processes, including nutrient uptake, immune response, cell migration, and cancer cell metabolism. Macropinocytosis is regulated by a range of signaling pathways that influence the actin cytoskeleton and membrane dynamics to drive macropinosome formation.

Causal relations, from stimulus to outcome:
1. glucose (chemical) [extracellular] down-regulates the activity of AMPK (complex) by chemical inhibition.
  Evidence (PMID 32745890; Homo sapiens): Glucose deprivation, activates the glucose level–sensing kinase, AMPK, which in turn influences Rac1-dependent macropinocytosis. In this context macropinosomes take up necrotic cell debris as a rich nutrient source to fuel tumor cell growth
2. LGALS3 (Galectin-3) [extracellular] up-regulates the activity of Av/b3 integrin (complex) [receptor] by binding.
  Evidence (PMID 32745890; Homo sapiens, pancreatic cancer cell): Oncogenic RAS requires a protein scaffold to induce downstream signaling and macropinocytosis, three separate studies have identified upstream and downstream regulators that help drive this process in cancer cells. Anchorage-independent growth of cancer cells is supported by avb3 integrins which can be clustered by the extracellular lectin, galectin-3 to drive mutant RAS-mediated macropinocytosis for nutrient supplementation and growth of anchorage-independent cells. Secreted galectin-3 was found to bind to the N-glycans on surface avb3 integrins, clustering the integrins on the surface of the nonadherent cells for the recruit- ment of mutant KRAS as a signaling platform for inducing macropinocytosis
3. GF (protein family: EREG, ANGPT2, FGF10, FGF16, VEGFD, EFNA2, FGF17, FGF18, FGF19, PDGFB, EGF, TGFA, NGF, INS, IGF2, PDGFA, IGF1, FGF1, FGF4, FGF2, CSF1, FGF6, FGF3, FGF5, HGF, AREG, VEGFA, NTF3, EFNA1, KITLG, FGF7, BDNF, FGF9, NTF4, PGF, VEGFB, VEGFC, FLT3LG, EFNA3, EFNA4, EFNA5, FGF8, ANGPT1, PDGFD, FGF23, FGF22, FGF20, PDGFC, FGF21, ANGPT4) [extracellular] up-regulates the activity of RTKs (protein family) [receptor] by binding.
  Evidence (PMID 17306385; Homo sapiens): Multiple growth- and differentiation-inducing polypeptide factors bind to and activate transmembrane receptors tyrosine kinases (RTKs), to instigate a plethora of biochemical cascades culminating in regulation of cell fate.
4. hydrogencarbonate (small molecule) up-regulates the activity of ADCY10 [receptor] by chemical activation.
  Evidence (PMID 31827278; Homo sapiens, HeLa cell): In these cells, trafficking of V-ATPase to the plasma membrane has been shown to be mediated by activation of bicarbonate-dependent soluble adenylate cyclase (sAC), which increases cAMP levels, thereby activating protein kinase A (PKA)
5. CDC42 (Cell division control protein 42 homolog) up-regulates the activity of PAK1 by binding.
  Evidence (PMID 8107774; Mus musculus, brain): A new brain serine/threonine protein kinase may be a target for the p21ras-related proteins Cdc42 and Rac1. The kinase sequence is related to that of the yeast protein STE20, implicated in pheromone-response pathways.
6. RHOA (Transforming protein RhoA) up-regulates F-actin_assembly (phenotype) (indirect).
  Evidence (PMID 23450633; Homo sapiens): Ga12/13 recruitment of rho-gefs causes rhoa activation and f-actin assembly, which promotes lats1/lat2 inactivation by an unknown, but myosin-independent mechanism.
7. MCOLN1 (Mucolipin-1) up-regulates Lysosome fusion (phenotype) (indirect).
  Evidence (PMID 39000072; Homo sapiens): The fusion of matured macropinosomes with lysosomes is promoted by TRPML1, and degradation of macropinosomes is inhibited by mTORC1.
8. mTORC1 (complex: MTOR, RPTOR, DEPTOR, AKT1S1, MLST8) down-regulates the activity of Lysosome fusion (phenotype) (indirect).
  Evidence (PMID 39000072; Homo sapiens): The fusion of matured macropinosomes with lysosomes is promoted by TRPML1, and degradation of macropinosomes is inhibited by mTORC1.
9. ADCY10 (Adenylate cyclase type 10) [receptor] up-regulates the quantity of 3',5'-cyclic AMP (small molecule) by chemical modification.
  Evidence (PMID 15385642; Homo sapiens): Adenylyl cyclases (AC), a family of enzymes that catalyze the synthesis of cyclic AMP, are critical regulators of cellular functions.
10. Av/b3 integrin (complex: ITGB3, ITGAV) [receptor] up-regulates the activity of KRAS by binding.
  Evidence (PMID 32745890; Homo sapiens, pancreatic cancer cell; Oncogenic RAS): Oncogenic RAS requires a protein scaffold to induce downstream signaling and macropinocytosis, three separate studies have identified upstream and downstream regulators that help drive this process in cancer cells. Anchorage-independent growth of cancer cells is supported by avb3 integrins which can be clustered by the extracellular lectin, galectin-3 to drive mutant RAS-mediated macropinocytosis for nutrient supplementation and growth of anchorage-independent cells. Secreted galectin-3 was found to bind to the N-glycans on surface avb3 integrins, clustering the integrins on the surface of the nonadherent cells for the recruitment of mutant KRAS as a signaling platform for inducing macropinocytosis.
11. RTKs (protein family: MUSK, EGFR, ERBB2, NTRK1, INSR, CSF1R, RET, IGF1R, MET, ROS1, PDGFRB, KIT, FGFR1, INSRR, PDGFRA, FLT1, EPHA1, FGFR2, ERBB3, FGFR4, FGFR3, EPHA2, EPHA3, EPHA8, EPHB2, LTK, AXL, RYK, TIE1, FLT4, KDR, FLT3, EPHB3, EPHA5, EPHB4, EPHB1, EPHA4, ROR1, ROR2, TEK, MST1R, TYRO3, DDR1, MERTK, PTK7, ERBB4, EPHA7, NTRK3, NTRK2, DDR2, AATK, LMTK2, EPHA6, ALK) [receptor] up-regulates the activity of GRB2 by binding.
  Evidence (PMID 17306385; Homo sapiens): The adaptor protein Grb2 can bind with activated RTKs through an SH2 domain-phosphotyrosine interaction, while through the SH3 domain (a binding domain specific to proline-rich sequences) Grb2 interacts with the guanine nucleotide exchange factor, Sos.
12. RTKs (protein family) [receptor] up-regulates the activity of PI3K (complex) by binding.
  Evidence (PMID 17306385; Homo sapiens): Another phospholipid modifying signaling pathway activated by RTKs is the PI3K pathway. This heterodimeric enzyme comprises two subunits, the p85 regulatory subunit harboring two SH2 domains, and the p110 catalytic subunit. PI3K activation may be achieved by binding of its p85 regulatory subunit to an activated receptor. Alternatively, RTK signaling may activate the small G protein Ras, which in turn recruits PI3K to the plasma membrane and induces a stimulatory conformational change in the lipid kinase
13. PAK1 (Serine/threonine-protein kinase PAK 1) up-regulates F-actin_assembly (phenotype) (indirect).
  Evidence (PMID 29572236; Homo sapiens, prostate cancer cell line): RAC1 activation induces the actin remodeling and membrane ruffling necessary to form macropinosomes by activating PAK kinases
14. AMPK (complex: PRKAB2, PRKAG1, PRKAA2, PRKAA1, PRKAG3, PRKAG2, PRKAB1) up-regulates the activity of RAC1 (indirect).
  Evidence (PMID 29572236; Homo sapiens, pancreatic cancer cell): The discovery that AMPK activation is a general requirement for macropinosome formation in cancer cells dramatically extends our understanding of the regulation of this process. By increasing RAC1-GTP levels, AMPK activation stimulates macropinosome formation (Fig. 2I–K; Supplementary Fig. S5).
15. F-actin_assembly (phenotype) up-regulates Macropinosomes formation (phenotype) (indirect).
  Evidence (PMID 39000072; Homo sapiens): The signaling for the regulation of macropinocytosis normally starts with the activation of RAS protein by macropinocytic stimulators, which in turn initiate signaling cascades involving RAC1 and phosphatidylinositol kinases and their downstream effectors or product that lead to actin cytoskeleton remodeling for plasma membrane ruffle and macropinocytic cup formation. Macropinosomes are further matured by regulation of the small GTPases RAC1 and CDC42 as well as phosphatidylinositol lipids, and matured macropinosomes undergo recycling or degradation processes.
16. 3',5'-cyclic AMP (small molecule) up-regulates the activity of PKA (protein family) by chemical activation.
  Evidence (PMID 26687711; Homo sapiens): Inactive PKA exists as a holoenzyme, comprised of two regulatory (R) subunits and two catalytic subunits . In the presence of cAMP, the holoenzyme becomes active by binding two cAMP molecules cooperatively to each R subunit, resulting in a conformational change in the R subunits, thus releasing the two C subunits to phosphorylate downstream targets
17. KRAS (GTPase KRas) up-regulates PI3K (complex) by binding.
  Evidence (PMID 21779497; Homo sapiens): Grb2 binds and activates sos, which then activates ras, and this activates p110 independently of p85./it was also described that ras interacts with pi3k in a direct manner./lysine residue 227 is essential for the interaction of ras with pi3k phosphatidylinositol 3-kinase (pi3k) is one of the main effector pathways of ras, regulating cell growth, cell cycle entry, cell survival, cytoskeleton reorganization, and metabolism.
18. KRAS up-regulates the activity of V-ATPase (complex) by relocalization.
  Evidence (PMID 31827278; Homo sapiens, pancreatic cancer cell; KRAS G12R): V-ATPase is required for macropinocytosis. oncogenic RAS-dependent recruitment of V-ATPase to the plasma membrane constitutes an essential step in induction of macropinocytosis. Here we identify vacuolar ATPase (V-ATPase) as an essential regulator of RAS-induced macropinocytosis. Oncogenic RAS promotes the translocation of V-ATPase from intracellular membranes to the plasma membrane via a pathway that requires the activation of protein kinase A by a bicarbonate- dependent soluble adenylate cyclase.
19. GRB2 (Growth factor receptor-bound protein 2) up-regulates the activity of SOS1 by relocalization.
  Evidence (PMID 10570290; Homo sapiens, U-937 cell; GRB2 associated guanine nucleotide exchange factor Sos activates Ras through the exchange of GDP for GTP): Grb2 binds and activates sos, which then activates ras, and this activates p110 independently of p85.
20. RAC1 (Ras-related C3 botulinum toxin substrate 1) up-regulates the activity of PAK1 by binding.
  Evidence (PMID 8107774; Mus musculus, brain): A new brain serine/threonine protein kinase may be a target for the p21ras-related proteins Cdc42 and Rac1. The kinase sequence is related to that of the yeast protein STE20, implicated in pheromone-response pathways.
21. RAC1 up-regulates the activity of WAVE complex (complex).
  Evidence (PMID 27871158; Homo sapiens): Cdc42 can induce Arp2/3-mediated filopodia formation through the activation of WASp (Wiskott-Aldrich syndrome proteins) and neuronal N-WASp (Rohatgi et al., 1999). Similarly, Rac1-enhanced lamellipodia formation is related to Arp2/3 activation by the WAVE (WASP-family verprolin-homologous) complex
22. RAC1 up-regulates the activity of ALS2 by binding.
  Evidence (PMID 30485418; Homo sapiens, HeLa cell): Thus, in our system, activeRac1 may recruit ALS2 only at the very early stage ofmacropinocytosis including membrane ruffles, suggest-ing that ALS2 is retained by some other mechanismsuntil Rab conversion.
23. RAC1 up-regulates the activity of GIT1 [receptor] by binding.
  Evidence (PMID 39000072; Homo sapiens): Activated RAC1 interacts with GIT1, a GAP protein of ARF6, and causes the inactivation of ARF6 [78]. As ARF6 plays a role in the promotion of the recycling of macropinosomes to the plasma membrane [78], the inactivation of ARF6 by RAC1 reduces the recycling of macropinosomes.
24. PI3K (complex: PIK3R1, PIK3CA) up-regulates RAC1 (indirect).
  Evidence (PMID 21779497; Homo sapiens): Pi3k can also activate rac, and this activation is involved in cytoskeleton reorganization.
25. PI3K (complex) up-regulates the quantity of PIP3 (small molecule) [receptor].
  Evidence (PMID 21798082; Homo sapiens): Phosphorylated irs then acts as docking site to recruit and activate phosphatidylinositol-3-kinase (pi3k) which phosphorylates membrane phospholipids, generating phosphoinositide-3,4,5-triphosphate (pip3) from phosphoinositide-4,5-biphosphate. (pip2).
26. Macropinosomes formation (phenotype) up-regulates Early macropinosomes (phenotype).
  Evidence (PMID 33722976; Homo sapiens): Completion of macropinosome formation requires membrane fusion and is followed by maturation of the resulting vacuole, which proceeds to merge with endosomes and, ultimately, lysosomes.
27. PIP3 (small molecule) [receptor] up-regulates Macropinosomes formation (phenotype) (indirect).
  Evidence (PMID 29572236; Homo sapiens, prostate cancer cell line): PIP3 produced by type I PI3Ks is required for macropinosome closure; in some cell types, PIP3 is also required for membrane ruffling
28. GIT1 (ARF GTPase-activating protein GIT1) [receptor] up-regulates the activity of ARF6 as a guanine nucleotide exchange factor.
  Evidence (PMID 39000072; Homo sapiens): Activated RAC1 interacts with GIT1, a GAP protein of ARF6, and causes the inactivation of ARF6 [78]. As ARF6 plays a role in the promotion of the recycling of macropinosomes to the plasma membrane, the inactivation of ARF6 by RAC1 reduces the recycling of macropinosomes.
29. SOS1 (Son of sevenless homolog 1) up-regulates KRAS as a guanine nucleotide exchange factor.
  Evidence (PMID 25624485; Homo sapiens; Ras proteins bind GDP/GTP and possess intrinsic GTPase activity.): Because the KRAS-GDP to KRAS-GTP transition catalyzed by the GEF, son of sevenless 1 (SOS1), represents the rate-limiting step for nucleotide exchange, disrupting the activating SOS1/KRAS protein interaction has also been the focus of drug development efforts
30. SOS1 up-regulates the activity of HRAS as a guanine nucleotide exchange factor.
  Evidence (PMID 23132018; Homo sapiens): The enhancement of H-Ras GTP levels induced by oncogenic K-Ras was abrogated when the expression of endogenous Sos was suppressed, implicating Sos as an essential intermediate in the cross talk between oncogenic K-Ras and WT H-Ras.
31. ALS2 (Alsin) up-regulates the activity of RAB5A by binding.
  Evidence (PMID 30485418; Homo sapiens, HeLa cell): ALS2 activates Rab5 on macropinosomes. Rab5 is activated and concurrently recruited to macropinosomes during ruffle closure. ALS2 depletion abolishes transient Rab5 activation on macropinosomes, while ALS2 is recruited to macropinosomes simultaneously with Rab5 activation. Thus, we conclude ALS2 activates Rab5 on macropinosomes.
32. WAVE complex (complex: CYFIP1, ABI1, BRK1, NCKAP1, WASF2) up-regulates the activity of ARP2/3 (complex) by binding.
  Evidence (PMID 27871158; Homo sapiens, blood platelet): Cdc42 can induce Arp2/3-mediated filopodia formation through the activation of WASp (Wiskott-Aldrich syndrome proteins) and neuronal N-WASp (Rohatgi et al., 1999). Similarly, Rac1-enhanced lamellipodia formation is related to Arp2/3 activation by the WAVE (WASP-family verprolin-homologous) complex
33. V-ATPase (complex: ATP6V0A2, ATP6V1C1, ATP6V1F, ATP6V1A, ATP6V1E2, RNASEK, ATP6V0C, ATP6V1D, ATP6V1G2, ATP6V1H, ATP6V1B1, ATP6V0D2, ATP6V0E1, ATP6V0B, ATP6AP1, TCIRG1, ATP6AP2) up-regulates the quantity of cholesterol (small molecule) by relocalization.
  Evidence (PMID 31827278; Homo sapiens, pancreatic cancer cell): Accumulation of V-ATPase at the plasma membrane is necessary for the cholesterol-dependent plasma-membrane association of RAC1, a prerequisite for the stimulation of membrane ruffling and macropinocytosis. In line with these observations, immunohistochemical staining of V-ATPase in human pancreatic ductal adenocarcinoma (PDAC) specimens revealed prominent staining at the cell periphery in neoplastic lesions, in con- trast to the predominantly cytoplasmic staining observed in adjacent normal tissues (Fig. 2e). Thus, mutant RAS-dependent plasma mem- brane V-ATPase displayed preferential accumulation in membrane ruffles, consistent with patterns observed in invasive breast, melanoma and pancreatic cancer cells
34. PKA (protein family: PRKACA, PRKACG, PRKACB) up-regulates the activity of V-ATPase (complex) by relocalization.
  Evidence (PMID 31827278; Homo sapiens, HeLa cell): It is worth noting that CA-PKA failed to rescue macropinocytosis in KRAS-knockdown cells, indicating that whereas PKA activation is necessary for mutant KRAS-dependent plasma membrane translocation of V-ATPase and induction of macropinocytosis, it is not sufficient (Extended Data Fig. 6e).
35. Early macropinosomes (phenotype) up-regulates Late macropinosomes (phenotype) (indirect).
  Evidence (PMID 39000072; Homo sapiens): The early macropinosomes continue to mature into late macropinosomes, which fuse with lysosomes and degrade their cargos.
36. cholesterol (small molecule) up-regulates the quantity of RAC1 by relocalization.
  Evidence (PMID 31827278; Homo sapiens, pancreatic cancer cell): Accumulation of V-ATPase at the plasma membrane is necessary for the cholesterol-dependent plasma-membrane association of RAC1, a prerequisite for the stimulation of membrane ruffling and macropinocytosis. In line with these observations, immunohistochemical staining of V-ATPase in human pancreatic ductal adenocarcinoma (PDAC) specimens revealed prominent staining at the cell periphery in neoplastic lesions, in con- trast to the predominantly cytoplasmic staining observed in adjacent normal tissues (Fig. 2e). Thus, mutant RAS-dependent plasma mem- brane V-ATPase displayed preferential accumulation in membrane ruffles, consistent with patterns observed in invasive breast, melanoma and pancreatic cancer cells
37. HRAS (GTPase HRas) up-regulates the activity of PI3K (complex) by binding.
  Evidence (PMID 8052307; Chlorocebus aethiops, COS cell): In vivo, dominant negative ras mutant n17 inhibits growth factor induced production of 3' phosphorylated phosphoinositides in pc12 cells, and transfection of ras, but not raf, into cos cells results in a large elevation in the level of these lipids. Grb2 binds and activates sos, which then activates ras, and this activates p110 independently of p85. it was also described that ras interacts with pi3k in a direct manner. lysine residue 227 is essential for the interaction of ras with pi3k
38. RAB5A (Ras-related protein Rab-5A) up-regulates the activity of INPP5B by binding.
  Evidence (PMID 33722976; Homo sapiens): We report that Rab5 acts at the plasma membrane, downstream of ruffling, to promote macropinosome sealing and scission. Rab5 is recruited to plasmalemmal circular ruffles before macropinosome closure. Rab5 effectors Inpp5b, OCRL and APPL1 localize to macropinocytic cups and vesicles, and are required for macropinosome sealing. The mammalian 5-phosphatases Inpp5b and OCRL, which can degrade PtdIns(4,5)P2, are both Rab5-associating effectors implicated in endocytosis and macropinocytosis
39. RAB5A up-regulates the activity of OCRL by binding.
  Evidence (PMID 33722976; Homo sapiens): We report that Rab5 acts at the plasma membrane, downstream of ruffling, to promote macropinosome sealing and scission. Rab5 is recruited to plasmalemmal circular ruffles before macropinosome closure. Rab5 effectors Inpp5b, OCRL and APPL1 localize to macropinocytic cups and vesicles, and are required for macropinosome sealing. The mammalian 5-phosphatases Inpp5b and OCRL, which can degrade PtdIns(4,5)P2, are both Rab5-associating effectors implicated in endocytosis and macropinocytosis
40. RAB5A down-regulates the activity of RAB7A by binding.
  Evidence (PMID 30485418; Homo sapiens, HeLa cell): The absence of active Rab7 prolongs ALS2presence and Rab5 activation on macropinosomes, indicating that activeRab7 is necessary for Rab5 inactivation through ALS2 dissociation and playskey roles in the Rab switch on macropinosomes. Taken together, active Rab7is necessary for Rab5 down-regulation through ALS2dissociation, thereby acting as a central component inthe Rab5-to-Rab7 switch in macropinocytosis
41. ARF6 (ADP-ribosylation factor 6) up-regulates Macropinosomes recycle (phenotype).
  Evidence (PMID 39000072; Homo sapiens): ARF6 plays a role in the promotion of the recycling of macropinosomes to the plasma membrane
42. ARP2/3 (complex: ARPC2, ARPC3, ARPC5, ARPC4, ACTR3, ACTR2, ARPC1A) up-regulates F-actin_assembly (phenotype) (indirect).
  Evidence (PMID 12479800; Homo sapiens): The Arp2/3 complex concentrates at leading edges, where it catalyzes the growth of branched actin networks that are believed to provide the protrusive force for leading edge extension.
43. Late macropinosomes (phenotype) up-regulates Lysosome fusion (phenotype) (indirect).
  Evidence (PMID 39000072; Homo sapiens): The fusion of matured macropinosomes with lysosomes is promoted by TRPML1, and degradation of macropinosomes is inhibited by mTORC1.
44. INPP5B (Type II inositol 1,4,5-trisphosphate 5-phosphatase) down-regulates the quantity of 1-phosphatidyl-1D-myo-inositol 4,5-bisphosphate (small molecule) by chemical modification.
  Evidence (PMID 33722976; Homo sapiens): We report that Rab5 acts at the plasma membrane, downstream of ruffling, to promote macropinosome sealing and scission. Rab5 is recruited to plasmalemmal circular ruffles before macropinosome closure. Rab5 effectors Inpp5b, OCRL and APPL1 localize to macropinocytic cups and vesicles, and are required for macropinosome sealing. The mammalian 5-phosphatases Inpp5b and OCRL, which can degrade PtdIns(4,5)P2, are both Rab5-associating effectors implicated in endocytosis and macropinocytosis
45. RAB7A (Ras-related protein Rab-7a) down-regulates the activity of ALS2 by binding.
  Evidence (PMID 30485418; Homo sapiens, HeLa cell): The absence of active Rab7 prolongs ALS2presence and Rab5 activation on macropinosomes, indicating that activeRab7 is necessary for Rab5 inactivation through ALS2 dissociation and playskey roles in the Rab switch on macropinosomes. Taken together, active Rab7is necessary for Rab5 down-regulation through ALS2dissociation, thereby acting as a central component inthe Rab5-to-Rab7 switch in macropinocytosis
46. RAB7A up-regulates Late macropinosomes (phenotype) (indirect).
  Evidence (PMID 19693279; Homo sapiens): Rab7 is localized on later macropinosomes. Rab21 is localized on macropinosomes at an intermediate stage partially overlapping with Rab5 and Rab7, and then dissociates from the macropinosomes prior to Lamp1 acquisition by fusing with lysosomes.
47. OCRL (Inositol polyphosphate 5-phosphatase OCRL) down-regulates the quantity of 1-phosphatidyl-1D-myo-inositol 4,5-bisphosphate (small molecule) by chemical modification.
  Evidence (PMID 33722976; Homo sapiens): We report that Rab5 acts at the plasma membrane, downstream of ruffling, to promote macropinosome sealing and scission. Rab5 is recruited to plasmalemmal circular ruffles before macropinosome closure. The mammalian 5-phosphatases Inpp5b and OCRL, which can degrade PtdIns(4,5)P2, are both Rab5-associating effectors implicated in endocytosis and macropinocytosis. These observations raised the possibility that PtdIns(4,5)P2 depletion is in fact required for the completion of macropinocytosis or to prevent macropinosome back-fusion with the plasmalemma.
48. 1-phosphatidyl-1D-myo-inositol 4,5-bisphosphate (small molecule) down-regulates Early macropinosomes (phenotype).
  Evidence (PMID 33722976; Homo sapiens): We report that Rab5 acts at the plasma membrane, downstream of ruffling, to promote macropinosome sealing and scission. Rab5 is recruited to plasmalemmal circular ruffles before macropinosome closure. The mammalian 5-phosphatases Inpp5b and OCRL, which can degrade PtdIns(4,5)P2, are both Rab5-associating effectors implicated in endocytosis and macropinocytosis. These observations raised the possibility that PtdIns(4,5)P2 depletion is in fact required for the completion of macropinocytosis or to prevent macropinosome back-fusion with the plasmalemma.
49. 1-phosphatidyl-1D-myo-inositol 4,5-bisphosphate (small molecule) down-regulates the activity of RAB21 by binding.
  Evidence (PMID 19693279; Homo sapiens): It was demonstrated that wild-type Rab21 was transiently associated with macropinosomes. Rab21 was recruited to the macropinosomes after a decrease in PI(4,5)P(2) and PI(3,4,5)P(3) levels. Although Rab21 was largely colocalized with Rab5, the recruitment of Rab21 to the macropinosomes lagged a minute behind that of Rab5, and preceded that of Rab7.
50. RAB21 (Ras-related protein Rab-21) up-regulates Early macropinosomes (phenotype) by binding (indirect).
  Evidence (PMID 19693279; Homo sapiens): It was demonstrated that wild-type Rab21 was transiently associated with macropinosomes. Rab21 was recruited to the macropinosomes after a decrease in PI(4,5)P(2) and PI(3,4,5)P(3) levels. Although Rab21 was largely colocalized with Rab5, the recruitment of Rab21 to the macropinosomes lagged a minute behind that of Rab5, and preceded that of Rab7.

Genes: ABI1, ACTR2, ACTR3, ADCY10, AKT1S1, ALK, ALS2, ANGPT1, ANGPT2, ANGPT4, AREG, ARF6, ARPC1A, ARPC2, ARPC3, ARPC4, ARPC5, ATP6AP1, ATP6AP2, ATP6V0A2, ATP6V0B, ATP6V0C, ATP6V0D2, ATP6V0E1, ATP6V1A, ATP6V1B1, ATP6V1C1, ATP6V1D, ATP6V1E2, ATP6V1F, ATP6V1G2, ATP6V1H, AXL, BDNF, BRK1, CDC42, CSF1, CSF1R, CYFIP1, DDR1, DDR2, DEPTOR, EFNA1, EFNA2, EFNA3, EFNA4, EFNA5, EGF, EGFR, EPHA1, EPHA2, EPHA3, EPHA4, EPHA5, EPHA6, EPHA7, EPHA8, EPHB1, EPHB2, EPHB3, EPHB4, ERBB2, ERBB3, ERBB4, EREG, FGF1, FGF10, FGF16, FGF17, FGF18, FGF19, FGF2, FGF20, FGF21, FGF22, FGF23, FGF3, FGF4, FGF5, FGF6, FGF7, FGF8, FGF9, FGFR1, FGFR2, FGFR3, FGFR4, FLT1, FLT3, FLT3LG, FLT4, GIT1, GRB2, HGF, HRAS, IGF1, IGF1R, IGF2, INPP5B, INS, INSR, INSRR, ITGAV, ITGB3, KDR, KIT, KITLG, KRAS, LGALS3, LMTK1, LMTK2, LTK, MCOLN1, MERTK, MET, MLST8, MST1R, MTOR, MUSK, NCKAP1, NGF, NTF3, NTF4, NTRK1, NTRK2, NTRK3, OCRL, PAK1, PDGFA, PDGFB, PDGFC, PDGFD, PDGFRA, PDGFRB, PGF, PIK3CA, PIK3R1, PRKAA1, PRKAA2, PRKAB1, PRKAB2, PRKACA, PRKACB, PRKACG, PRKAG1, PRKAG2, PRKAG3, PTK7, RAB21, RAB5A, RAB7A, RAC1, RET, RHOA, RNASEK, ROR1, ROR2, ROS1, RPTOR, RYK, SOS1, TCIRG1, TEK, TGFA, TIE1, TYRO3, VEGFA, VEGFB, VEGFC, VEGFD, WASF2